ZBTB17: pathway-derived functional interactions
Reactome functional interaction network. Organism: Homo sapiens.

- ZBTB17 acts on [activation, same complex, same reaction, shared input] MAX, MYC.
- ZBTB17 acts on [activation, same complex, shared input] DNMT3A, GFI1.
- ZBTB17 acts on and is inhibited (-) by [activation, inhibition] HDAC1.
- ZBTB17 inhibits (-) and is acted on by [activation, inhibition, same complex, shared input] SMAD2, SP1.
- ZBTB17 inhibits (-) and is acted on by [activation, inhibition] CREB1, TBP.
- ZBTB17 is acted on by [activation, same complex, same reaction, shared input] SMAD3, SMAD4.
- ZBTB17 is acted on by [expression control] BATF, ELF1, NRF1, YY1.
- ZBTB17 is functionally linked, without direction, to [same complex, shared input] EP300, IRF8, TJP2.
- ZBTB17 is functionally linked, without direction, to [same reaction] HDAC3, SPI1.